One subsystem of OptFlux repository model iMH805_775, a genome-scale metabolic model of Saccharomyces cerevisiae: 45 reactions.

1. sphingoid base-phosphate phosphatase (sphinganine 1-phosphatase), endoplasmic reticulum
   H2O + Sphinganine 1-phosphate ⇌ Phosphate + Sphinganine  (endoplasmic reticulum)

2. alkaline ceramidase (ceramide-1), endoplasmic reticulum
   Ceramide-1 (Sphinganine:n-C24:0) + CoA + H+ ⇌ Sphinganine + tetracosanoyl-CoA (n-C24:0CoA)  (endoplasmic reticulum)

3. alkaline ceramidase (ceramide-1), endoplasmic reticulum
   Ceramide-1 (Sphinganine:n-C26:0) + CoA + H+ ⇌ Hexacosanoyl-CoA (n-C26:0CoA) + Sphinganine  (endoplasmic reticulum)

4. alkaline ceramidase (ceramide-2), endoplasmic reticulum
   Ceramide-2 (Phytosphingosine:n-C26:0) + CoA + H+ ⇌ Hexacosanoyl-CoA (n-C26:0CoA) + Phytosphingosine  (endoplasmic reticulum)
   Evidence: PMID 10900202

5. Ceramide-1 synthase (26C), endoplasmic reticular
   Hexacosanoyl-CoA (n-C26:0CoA) + Sphinganine ⇌ Ceramide-1 (Sphinganine:n-C26:0) + CoA + H+  (endoplasmic reticulum)
   Evidence: PMID 9872981

6. Ceramide-1 synthase (26C), endoplasmic reticular, EC 2.3.1.24
   Hexacosanoyl-CoA (n-C26:0CoA) + Sphinganine ⇌ Ceramide-1 (Sphinganine:n-C26:0) + CoA + H+  (endoplasmic reticulum)
   Evidence: PMID 9872981

7. Ceramide-1 synthase (26C), endoplasmic reticular, EC 2.3.1.24
   Hexacosanoyl-CoA (n-C26:0CoA) + Sphinganine ⇌ Ceramide-1 (Sphinganine:n-C26:0) + CoA + H+  (endoplasmic reticulum)
   Evidence: PMID 9872981

8. Ceramide-2 synthase (26C), endoplasmic reticular, EC 2.3.1.24
   Hexacosanoyl-CoA (n-C26:0CoA) + Phytosphingosine ⇌ Ceramide-2 (Phytosphingosine:n-C26:0) + CoA + H+  (endoplasmic reticulum)
   Evidence: PMID 9872981

9. alkaline ceramidase (ceramide-2), endoplasmic reticulum
   Ceramide-2 (Phytosphingosine:n-C26:0) + CoA + H+ ⇌ Hexacosanoyl-CoA (n-C26:0CoA) + Phytosphingosine  (endoplasmic reticulum)
   Evidence: PMID 10900202

10. Ceramide-2 synthase (26C), endoplasmic reticular, EC 2.3.1.24
   Hexacosanoyl-CoA (n-C26:0CoA) + Phytosphingosine ⇌ Ceramide-2 (Phytosphingosine:n-C26:0) + CoA + H+  (endoplasmic reticulum)
   Evidence: PMID 9872981

11. Ceramide-2 synthase (26C), endoplasmic reticular
   Hexacosanoyl-CoA (n-C26:0CoA) + Phytosphingosine ⇌ Ceramide-2 (Phytosphingosine:n-C26:0) + CoA + H+  (endoplasmic reticulum)
   Evidence: PMID 9872981

12. alkaline ceramidase (ceramide-2), endoplasmic reticulum
   Ceramide-2 (Phytosphingosine:n-C24:0) + CoA + H+ ⇌ Phytosphingosine + tetracosanoyl-CoA (n-C24:0CoA)  (endoplasmic reticulum)
   Evidence: PMID 10900202

13. Ceramide-2 synthase (24C), endoplasmic reticular, EC 2.3.1.24
   Phytosphingosine + tetracosanoyl-CoA (n-C24:0CoA) ⇌ Ceramide-2 (Phytosphingosine:n-C24:0) + CoA + H+  (endoplasmic reticulum)
   Evidence: PMID 9872981

14. alkaline ceramidase (ceramide-2), endoplasmic reticulum
   Ceramide-2 (Phytosphingosine:n-C24:0) + CoA + H+ ⇌ Phytosphingosine + tetracosanoyl-CoA (n-C24:0CoA)  (endoplasmic reticulum)
   Evidence: PMID 10900202

15. sphingoid base-phosphate phosphatase (phytosphingosine 1-phosphate), endoplasmic reticulum
   H2O + Phytosphingosine 1-phosphate ⇌ Phosphate + Phytosphingosine  (endoplasmic reticulum)

16. Ceramide-2 synthase (24C), endoplasmic reticular, EC 2.3.1.24
   Phytosphingosine + tetracosanoyl-CoA (n-C24:0CoA) ⇌ Ceramide-2 (Phytosphingosine:n-C24:0) + CoA + H+  (endoplasmic reticulum)
   Evidence: PMID 9872981

17. Ceramide-2 synthase (24C), endoplasmic reticular
   Phytosphingosine + tetracosanoyl-CoA (n-C24:0CoA) ⇌ Ceramide-2 (Phytosphingosine:n-C24:0) + CoA + H+  (endoplasmic reticulum)
   Evidence: PMID 9872981

18. sphingoid base-phosphate phosphatase (phytosphingosine 1-phosphate), endoplasmic reticulum
   H2O + Phytosphingosine 1-phosphate ⇌ Phosphate + Phytosphingosine  (endoplasmic reticulum)

19. Ceramide-1 synthase (24C), endoplasmic reticular
   Sphinganine + tetracosanoyl-CoA (n-C24:0CoA) ⇌ Ceramide-1 (Sphinganine:n-C24:0) + CoA + H+  (endoplasmic reticulum)
   Evidence: PMID 9872981

20. Ceramide-1 synthase (24C), endoplasmic reticular, EC 2.3.1.24
   Sphinganine + tetracosanoyl-CoA (n-C24:0CoA) ⇌ Ceramide-1 (Sphinganine:n-C24:0) + CoA + H+  (endoplasmic reticulum)
   Evidence: PMID 9872981

21. Ceramide-1 synthase (24C), endoplasmic reticular, EC 2.3.1.24
   Sphinganine + tetracosanoyl-CoA (n-C24:0CoA) ⇌ Ceramide-1 (Sphinganine:n-C24:0) + CoA + H+  (endoplasmic reticulum)
   Evidence: PMID 9872981

22. sphingoid base-phosphate phosphatase (sphinganine 1-phosphatase), endoplasmic reticulum
   H2O + Sphinganine 1-phosphate ⇌ Phosphate + Sphinganine  (endoplasmic reticulum)

23. serine C-palmitoyltransferase, EC 2.3.1.50
   H+ + Palmitoyl-CoA (n-C16:0CoA) + L-Serine ⇌ 3-Dehydrosphinganine + CO2 + CoA  (cytoplasm)
   Evidence: PMID 10713067

24. 3-Dehydrosphinganine reductase, EC 1.1.1.102
   3-Dehydrosphinganine + H+ + NADPH ⇌ NADP+ + Sphinganine  (cytoplasm)

25. Ceramide-1 synthase (24C), EC 2.3.1.24
   Sphinganine + tetracosanoyl-CoA (n-C24:0CoA) ⇌ Ceramide-1 (Sphinganine:n-C24:0) + CoA + H+  (cytoplasm)
   Evidence: PMID 9872981

26. Ceramide-1 hydroxylase (24C)
   Ceramide-1 (Sphinganine:n-C24:0) + H+ + NADPH + O2 ⇌ Ceramide-2 (Phytosphingosine:n-C24:0) + H2O + NADP+  (cytoplasm)

27. Ceramide-2 synthase (24C), EC 2.3.1.24
   Phytosphingosine + tetracosanoyl-CoA (n-C24:0CoA) ⇌ Ceramide-2 (Phytosphingosine:n-C24:0) + CoA + H+  (cytoplasm)
   Evidence: PMID 9872981

28. Ceramide-3 synthase (24C)
   Ceramide-2 (Phytosphingosine:n-C24:0) + H+ + NADPH + O2 ⇌ Ceramide-3 (Phytosphingosine:n-C24:0OH) + H2O + NADP+  (cytoplasm)

29. Ceramide-2 synthase (24C), EC 2.3.1.24
   Phytosphingosine + tetracosanoyl-CoA (n-C24:0CoA) ⇌ Ceramide-2 (Phytosphingosine:n-C24:0) + CoA + H+  (cytoplasm)
   Evidence: PMID 9872981

30. Ceramide-2' synthase (24C)
   Ceramide-1 (Sphinganine:n-C24:0) + H+ + NADPH + O2 ⇌ Ceramide-2' (Sphinganine:n-C24:0OH) + H2O + NADP+  (cytoplasm)

31. Ceramide-1 synthase (24C), EC 2.3.1.24
   Sphinganine + tetracosanoyl-CoA (n-C24:0CoA) ⇌ Ceramide-1 (Sphinganine:n-C24:0) + CoA + H+  (cytoplasm)
   Evidence: PMID 9872981

32. Ceramide-1 synthase (26C), EC 2.3.1.24
   Hexacosanoyl-CoA (n-C26:0CoA) + Sphinganine ⇌ Ceramide-1 (Sphinganine:n-C26:0) + CoA + H+  (cytoplasm)
   Evidence: PMID 9872981

33. Ceramide-1 hydroxylase (26C)
   Ceramide-1 (Sphinganine:n-C26:0) + H+ + NADPH + O2 ⇌ Ceramide-2 (Phytosphingosine:n-C26:0) + H2O + NADP+  (cytoplasm)

34. Ceramide-2 synthase (26C), EC 2.3.1.24
   Hexacosanoyl-CoA (n-C26:0CoA) + Phytosphingosine ⇌ Ceramide-2 (Phytosphingosine:n-C26:0) + CoA + H+  (cytoplasm)
   Evidence: PMID 9872981

35. Ceramide-3 synthase (26C)
   Ceramide-2 (Phytosphingosine:n-C26:0) + H+ + NADPH + O2 ⇌ Ceramide-3 (Phytosphingosine:n-C26:0OH) + H2O + NADP+  (cytoplasm)

36. Ceramide-2 synthase (26C), EC 2.3.1.24
   Hexacosanoyl-CoA (n-C26:0CoA) + Phytosphingosine ⇌ Ceramide-2 (Phytosphingosine:n-C26:0) + CoA + H+  (cytoplasm)
   Evidence: PMID 9872981

37. Ceramide-2' synthase (26C)
   Ceramide-1 (Sphinganine:n-C26:0) + H+ + NADPH + O2 ⇌ Ceramide-2' (Sphinganine:n-C26:0OH) + H2O + NADP+  (cytoplasm)

38. Ceramide-1 synthase (26C), EC 2.3.1.24
   Hexacosanoyl-CoA (n-C26:0CoA) + Sphinganine ⇌ Ceramide-1 (Sphinganine:n-C26:0) + CoA + H+  (cytoplasm)
   Evidence: PMID 9872981

39. Phytosphingosine synthesis
   H+ + NADPH + O2 + Sphinganine ⇌ H2O + NADP+ + Phytosphingosine  (cytoplasm)

40. sphingolipid long chain base kinase (phytosphingosine), EC 2.7.1.91
   ATP + Phytosphingosine ⇌ ADP + H+ + Phytosphingosine 1-phosphate  (cytoplasm)

41. phytosphingosine phosphate lyase, EC 4.1.2.27
   Phytosphingosine 1-phosphate ⇌ 2-Hydroxy-hexadecanal + Ethanolamine phosphate  (cytoplasm)

42. sphinganine phosphate lyase, EC 4.1.2.27
   Sphinganine 1-phosphate ⇌ Ethanolamine phosphate + Hexadecanal  (cytoplasm)

43. sphingolipid long chain base kinase (phytosphingosine), EC 2.7.1.91
   ATP + Phytosphingosine ⇌ ADP + H+ + Phytosphingosine 1-phosphate  (cytoplasm)

44. sphingolipid long chain base kinase (sphinganine), EC 2.7.1.91
   ATP + Sphinganine ⇌ ADP + H+ + Sphinganine 1-phosphate  (cytoplasm)

45. sphingolipid long chain base kinase (sphinganine), EC 2.7.1.91
   ATP + Sphinganine ⇌ ADP + H+ + Sphinganine 1-phosphate  (cytoplasm)

Subsystem: Sphingolipid Metabolism